Pathway figure: Schematic illustration of the metabolic pathways found to be altered in the lung parenchyma
Paper: Metabolic Reprogramming in the Heart and Lung in a Murine Model of Pulmonary Arterial Hypertension. Jose L. Izquierdo-Garcia, et al. Front Cardiovasc Med. 2018;5:110. PMC6104186, F10

Caption: Schematic illustration of the metabolic pathways found to be altered in the lung parenchyma. Enhancement of the glycolytic pathway, including an increase in pulmonary FDG uptake, higher lactate and alanine concentrations, and a decrease in the pulmonary glucose concentrations in HPX+SU mice. The increased glycine concentration is characteristic of an upregulation of one-carbon metabolism. Higher levels of phosphocholine and glycerophosphocholine also point to an increase in lipid biosynthesis. Glutaminolysis was increased to support maybe TCA activity. For clarity, increased pathways/metabolites are displayed in red, decreased pathways/metabolites are displayed in blue, and some intermediate metabolic steps are not illustrated. PC, phosphocholine; GPC, glycerophosphocholine; FFA, free fatty acids; αKG, α-ketoglutarate.
